Chang2011_MetabolicNetworkReconstruction_ChlamydomonasReinhardtii (BioModels MODEL1106200000): Propanoate metabolism
Organism: Chlamydomonas reinhardtii
21 reactions and 15 genes.

reaction | equation | compartment | EC | gene rule | PMID
ACCAHh: 1-aminocyclopropane-1-carboxylate aminohydrolase (isomerizing), chloroplast | 1-Aminocyclopropane-1-carboxylate + H2O <-> 2-Oxobutanoate + Ammonium | chloroplast | 3.5.99.7 | CRv4_Au5.s7.g13823.t1 | -
PCFPTh: propanoyl-CoA:formate C-propanoyltransferase, chloroplast | 2-Oxobutanoate + CoA -> Formate + Propanoyl-CoA | chloroplast | 2.3.1, 2.3.1.54 | CRv4_Au5.s1.g1862.t1 | -
ACCAHm: 1-aminocyclopropane-1-carboxylate aminohydrolase (isomerizing), mitochondria | 1-Aminocyclopropane-1-carboxylate + H2O <-> 2-Oxobutanoate + Ammonium | mitochondria | 3.5.99.7 | CRv4_Au5.s7.g13823.t1 | -
PCFPTm: propanoyl-CoA:formate C-propanoyltransferase, mitochondria | 2-Oxobutanoate + CoA -> Formate + Propanoyl-CoA | mitochondria | 2.3.1, 2.3.1.54 | CRv4_Au5.s1.g1862.t1 | -
PACPT: propionyladenylate:CoA propionyltransferase | CoA + Propionyladenylate <-> AMP + H+ + Propanoyl-CoA | mitochondria | - | CRv4_Au5.s7.g14502.t1 | -
APAT: ATP:propanoate adenyltransferase | ATP + Propionate (n-C3:0) <-> Propionyladenylate + Diphosphate | mitochondria | - | CRv4_Au5.s7.g14502.t1 | -
APPTh: ATP:propanoate phosphotransferase, chloroplast | ATP + Propionate (n-C3:0) <-> ADP + Propanoyl phosphate | chloroplast | 2.7.2.15 | CRv4_Au5.s17.g7241.t1 or CRv4_Au5.s9.g15407.t1 | -
PCPPTh: propanoyl-CoA:phosphate propanoyltransferase, chloroplast | CoA + Propanoyl phosphate -> Phosphate + Propanoyl-CoA | chloroplast | 2.3.1.222, 2.3.1.8 | CRv4_Au5.s17.g7027.t1 or CRv4_Au5.s9.g15405.t1 | -
APPTm: ATP:propanoate phosphotransferase, mitochondria | ATP + Propionate (n-C3:0) <-> ADP + Propanoyl phosphate | mitochondria | 2.7.2.15 | CRv4_Au5.s17.g7241.t1 or CRv4_Au5.s9.g15407.t1 | -
PCPPTm: propanoyl-CoA:phosphate propanoyltransferase, mitochondria | CoA + Propanoyl phosphate -> Phosphate + Propanoyl-CoA | mitochondria | 2.3.1.222, 2.3.1.8 | CRv4_Au5.s17.g7027.t1 or CRv4_Au5.s9.g15405.t1 | -
HPHLm: 3-Hydroxypropionyl-CoA hydro-lyase, mitochondria | 3-Hydroxypropionyl-CoA <-> H2O + Propenoyl-CoA | mitochondria | - | CRv4_Au5.s10.g896.t1 or CRv4_Au5.s16.g6952.t1 or CRv4_Au5.s3.g10962.t1 | -
MCDC: malonyl-CoA decarboxylase | Malonyl-CoA -> Acetyl-CoA + CO2 | cytosol | 4.1.1.9 | CRv4_Au5.s2.g9704.t1 | -
OCDOR: 3-oxopropionyl-CoA:NAD+ oxidoreductase | H+ + Malonyl-CoA + NADPH <-> 3-oxopropionyl-CoA + H2O + NADP+ | cytosol | - | - | -
HPCOR: 3-hydroxypropionyl-CoA:NADP+ oxidoreductase | 3-oxopropionyl-CoA + H+ + NADPH <-> 3-Hydroxypropionyl-CoA + NADP+ | cytosol | 1.1.1.- | - | -
HICH: 3-hydroxyisobutyryl-CoA hydrolase | 3-Hydroxypropionyl-CoA + H2O -> 3-Hydroxypropanoate + CoA + H+ | cytosol | - | CRv4_Au5.s13.g5040.t1 | -
HPHL: 3-Hydroxypropionyl-CoA hydro-lyase | 3-Hydroxypropionyl-CoA <-> H2O + Propenoyl-CoA | cytosol | 4.2.1.116, 4.2.1.17 | CRv4_Au5.s16.g6952.t1 or CRv4_Au5.s2.g8635.t1 | -
PCNO: propanoyl-CoA:NADP+ 2-oxidoreductase | NADP+ + Propanoyl-CoA <-> H+ + NADPH + Propenoyl-CoA | cytosol | 1.3.1.-, 1.3.1.84 | - | -
PCNOn: propanoyl-CoA:NADP+ 2-oxidoreductase, nucleus | NADP+ + Propanoyl-CoA <-> H+ + NADPH + Propenoyl-CoA | nucleus | 1.3.1.-, 1.3.1.84 | - | -
PPACOAL: Propanoate:CoA ligase (AMP-forming), cytosol | ATP + CoA + Propionate (n-C3:0) -> AMP + Propanoyl-CoA + Diphosphate | cytosol | - | CRv4_Au5.s23.g9850.t1 | -
PPACOALh: Propanoate:CoA ligase (AMP-forming), chloroplast | ATP + CoA + Propionate (n-C3:0) -> AMP + H+ + Propanoyl-CoA + Diphosphate | chloroplast | 6.2.1.17 | CRv4_Au5.s23.g9903.t1 | -
PPACOALm: Propanoate:CoA ligase (AMP-forming), mitochondria | ATP + CoA + Propionate (n-C3:0) -> AMP + H+ + Propanoyl-CoA + Diphosphate | mitochondria | 6.2.1.17 | CRv4_Au5.s7.g14502.t1 | -